MNXR147872: pseudotropine:NADP+ 3-oxidoreductase

Reaction: tropinone (MNXM1595) + H(+) (MNXM1) + NADPH (MNXM738702) = NADP(+) (MNXM5) + tropine (MNXM733338)
Mass and charge balanced.
EC numbers: 1.1.1.206 (tropinone reductase I)

The same reaction in each source database:
- MetaCyc TROPINE-DEHYDROGENASE-RXN: tropine + NADP+ <=> tropinone + NADPH + H+
- Rhea 18357: tropine + NADP(+) = tropinone + NADPH + H(+)
- SABIO-RK 2698: NADP+ + Tropine = H+ + NADPH + Tropinone
- ModelSEED rxn02033 (pseudotropine:NADP+ 3-oxidoreductase; R02832; TR-I; tropine dehydrogenase; tropine:NADP+ 3alpha-oxidoreductase; tropinone reductase (ambiguous); tropinone reductase I): NADP + Tropine = NADPH + H+ + Tropinone
